Text mining of the figure suggests these Homo sapiens genes: GDI2, PRX, CAT, ERF, MYB

Caption: The catalysis by Prx, SOD and NADPH oxidase (also called Rboh) lead to ROS accumulation (1, 2A,), and Rboh activity is controlled by the small GTPase (2B) that were positively regulated with PLD-derived PA (2C) and GAP proteins (2D), and negatively regulated by GDI2 (2E). PLD is a component of ABA signaling pathway to activate SAPK (3) and is the key point at which ethylene and ABA showed negative interplay (4). ABA can be diffused through ABC transporters (5). In ethylene signaling pathway, EIN3 activates ERF genes (6), and was degraded by the UPS (7). The UPS reglated plant growth and stress tolerance (8). ROS could be abolished by PrxR, AOX (9), CAT, APX (10) and P450 (11). The CAT and APX genes were trans-activated by ERF (12) and HSF (13). ROS activate calcium influx channel (14A), and stimulates Ca2+ release from internal Ca2+ stores (14B). Ca2+ stimulates CaM (14C), which activates HSF activity (14D). ROS stimulate HSF (15) and NAC (16). ROS exert negative regulation on auxin signaling pathway that is suppressed by SAUR and stimulated by nitrilase, respectively (17). Furthermore, ROS could be diffused through aquaporin (18). The HR genes in the present study were mapped on this model. The color bar represents the log2 transformed relative expression level on the time course of heat treatment (from left to right: 20 min, 60 min, 2 h, 4 h, and 8 h in sequence). The color scale is shown at the right. Blue: down-regulation, red: up-regulation.
Paper: Expression Profile in Rice Panicle: Insights into Heat Response Mechanism at Reproductive Stage. Xianwen Zhang, et al. PLoS One. 2012;7(11):e49652. PMC3498232, F9
Pathway figure: Expression Profile in Rice Panicle: Insights into Heat Response Mechanism at Reproductive Stage
